Reaction: ITP + Cob(I)alamin <-> Triphosphate + Inosylcobalamin (SABIO-RK)

Lactobacillus reuteri: cob(I)yrinic acid a,c-diamide adenosyltransferase (EC 2.5.1.17), cobA (Q50EJ2). Source: Structural and functional analyses of the human-type corrinoid adenosyltransferase (PduO) from Lactobacillus reuteri (PMID 17988155).
  ITP + Cob(I)alamin => Inosylcobalamin + Triphosphate; recombinant; pH 8, 37 °C; kcat 0.019 ± 0.004 s^-1, Km(ITP) 0.029 ± 0.008 M, kcat/Km(ITP) 0.65 ± 0.22 M^-1 s^-1, concentration(Cob(I)alamin) 1e-07 to 1e-05 M, concentration(ITP) 1e-06 to 0.001 M